Taffi2014 - Extension of metabolic reconstruction of Pseudomonas putida KT2440 with aerobic pathway of PCBs degradation (BioModels MODEL1407250000): Alanine and Aspartate Metabolism
Organism: Pseudomonas putida
8 reactions and 7 genes.

- L-Alanine <-> D-Alanine in the cytoplasm. alanine racemase (EC 5.1.1.1), encoded by PP_5269. PMID 12534463.
- 2-Oxoglutarate + L-Alanine <-> L-Glutamate + Pyruvate in the cytoplasm. L-alanine transaminase (EC 2.6.1.2), no gene assigned.
- L-Alanine + ATP + tRNA(Ala) -> L-Alanyl-tRNA(Ala) + AMP + Diphosphate in the cytoplasm. Alanyl-tRNA synthetase (EC 6.1.1.7), encoded by PP_4474. PMID 12534463.
- L-Asparagine + H2O -> L-Aspartate + Ammonium in the cytoplasm. L-asparaginase (EC 3.5.1.1), encoded by PP_0495. PMID 5085544, 4329715.
- L-Aspartate + ATP + L-Glutamine + H2O -> AMP + L-Asparagine + L-Glutamate + H+ + Diphosphate in the cytoplasm. asparagine synthase (glutamine-hydrolysing) (EC 6.3.5.4), encoded by PP_1750.
- L-Aspartate + H2O + O2 -> Hydrogen peroxide + Ammonium + Oxaloacetate in the cytoplasm. L-aspartate oxidase (EC 1.4.3.16), encoded by PP_1426. PMID 7737518.
- L-Aspartate -> Fumarate + Ammonium in the cytoplasm. L-aspartase (EC 4.3.1.1), encoded by PP_5338. PMID 3096982.
- L-Aspartate + ATP + tRNA(Asp) -> AMP + L-Aspartyl-tRNA(Asp) + Diphosphate in the cytoplasm. Aspartyl-tRNA synthetase (EC 6.1.1.12), encoded by PP_1213. PMID 12534463.